MetaCyc pathway class: CDP-sugar Biosynthesis

ModelSEED biochemistry holds 20 reactions in this class.

Broader classes: Sugar Nucleotide Biosynthesis; Sugar Biosynthesis; Carbohydrate Biosynthesis

Pathways whose reactions all fall in this class (8):
- CDP-4-dehydro-3,6-dideoxy-D-glucose biosynthesis (5 reactions)
- CDP-abequose biosynthesis (1 reactions)
- CDP-ascarylose biosynthesis (4 reactions)
- CDP-D-arabitol biosynthesis (4 reactions)
- CDP-D-mannitol biosynthesis (2 reactions)
- CDP-paratose biosynthesis (3 reactions)
- CDP-tyvelose biosynthesis (4 reactions)
- superpathway of CDP-glucose-derived O-antigen building blocks biosynthesis (14 reactions)